Pathway figure: The autophagy pathway by E3 ubiquitin ligases
Paper: E3 Ubiquitin Ligases in Neurological Diseases: Focus on Gigaxonin and Autophagy. Léa Lescouzères, et al. Front Physiol. 2020;11:1022. PMC7642974, F9
Text mining of the figure suggests these Homo sapiens genes: CRBN, TRAF6, VPS11, RNF216, ATG12, AMBRA1, ATG5, WIPI2, OPTN, ULK1, ATG101, ATG13, HUWE1, TRIM32, NEDD4L, HERC2, PINK1, NCOA4, DEPTOR, FBXW11, TFEB, LRSAM1

Caption: Regulation of the autophagy pathway by E3 ubiquitin ligases. E3 ligases mutated in neurodegenerative diseases (in green) target core components of the autophagy machinery, from the initiation (1) to the fusion of the autophagosome to lysosomes (4) to positively (+) or negatively (−) regulate autophagic flux. Following (macro)autophagy induction, the inhibitory effect of mTORC1 on the ULK complex is lifted, allowing the activation of the ULK1/2 kinases (1), leading to a cascade of phosphorylation events that contribute to the activation of the PI3KIII complex via Beclin1, to promote PI3P synthesis on nascent phagophore (2). Interacting with PI3P, WIPI2 subsequently recruits ATG16L1 in complex with ATG12-ATG5, the E3 ligase that catalyzes the lipidation of LC3 at membranes, a step (3) required for membrane elongation and autophagosome formation. Fusion with lysosome (4) leads to the degradation of sequestered material, which can be non-specific (called bulk autophagy) or specific (called selective autophagy). Selectivity is triggered by ubiquitination of substrates [(bottom panels) mitochondria, pathogens, and Ferritin], and mediated by adaptor proteins that direct them to autophagosomes thanks to LC3-interacting region (LIR domain) and ubiquitin-associated domain (UBA) domain. “Rec” for mitophagy: p62, OPTN, NDP52, TAX1BP1, NBR1, or AMBRA1; of note, some mitochondrial proteins have a LIR domain and contribute to mitophagy. “Rec” for xenophagy: p62, NDP52, NBR1. Myco., Mycobacterium tuberculosis; Salm., Salmonella Thyphimurium. mTOR signaling, which is an upstream inhibitor of autophagy induction is also regulated by E3 ligases: through action on mTOR inhibitors (DEPTOR) and transcriptional control of autophagy genes (TFEB). Dashed line: partial demonstration of mechanistic. E3 ligase-dependent ubiquitination can trigger degradative or non-degradative routes. Several E3 ligases act at multiple steps of the autophagy pathway and can have antagonized actions.
